MNXR176092: [heparan-sulfate]-6-O-sulfotransferase

Reaction: adenosine 3',5'-bisphosphate (MNXM1103458) + Heparan-GlcN-6-N-bisulfate (MNXM727174) = 3'-phosphoadenylyl sulfate (MNXM1104555) + Heparan-sulfate-D-GlcNS (MNXM526217)
Not balanced or not checked.
Compounds:
- adenosine 3',5'-bisphosphate (MNXM1103458; chebi:58343), C10H11N5O10P2, charge -4, SMILES NC1=NC=NC2=C1N=CN2[C@@H]1O[C@H](COP(=O)([O-])[O-])[C@@H](OP(=O)([O-])[O-])[C@H]1O
- Heparan-GlcN-6-N-bisulfate (MNXM727174; seedM:cpd27232), C62H87NO73S6*3, charge -7, SMILES [*][NH2+][C@@H](CO[C@@H]1OC[C@@H](O[C@@H]2O[C@H](CO)[C@H](O)[C@H](O[C@@H]3O[C@H](CO)[C@H](O)[C@H](O[C@@H]4O[C@H](C(=O)[O-])[C@@H](O[C@H]5O[C@H](COS(=O)(=O)[O-])[C@@H](O[C@H]6O[C@@H](C(=O)O)[C@@H](O[C@H]7O[C@H](COS(=O)(=O)[O-])[C@@H](O[C@H]8O[C@H](C(=O)O)[C@@H](O[C@H]9O[C@H](COS(=O)(=O)[O-])[C@@H](O[C@H]%10O[C@@H](C(=O)[O-])[C@@H](O[*])[C@H](O)[C@H]%10O)[C@H](O)[C@H]9OS(=O)(=O)[O-])[C@H](O)[C@H]8O)[C@H](O)[C@H]7OS(=O)(=O)[O-])[C@H](O)[C@H]6O)[C@H](O)[C@H]5OS(=O)(=O)[O-])[C@H](O)[C@H]4O)[C@H]3O)[C@H]2O)[C@H](O)[C@H]1O)C([*])=O
- 3'-phosphoadenylyl sulfate (MNXM1104555; chebi:58339), C10H11N5O13P2S, charge -4, SMILES NC1=NC=NC2=C1N=CN2[C@@H]1O[C@H](COP(=O)([O-])OS(=O)(=O)[O-])[C@@H](OP(=O)([O-])[O-])[C@H]1O
- Heparan-sulfate-D-GlcNS (MNXM526217; seedM:cpd27238), C62H88NO64S3*3, charge -6, SMILES [*][NH2+][C@@H](CO[C@@H]1OC[C@@H](O[C@@H]2O[C@H](CO)[C@H](O)[C@H](O[C@@H]3O[C@H](CO)[C@H](O)[C@H](O[C@@H]4O[C@H](C(=O)[O-])[C@@H](O[C@H]5O[C@H](CO)[C@@H](O[C@H]6O[C@@H](C(=O)[O-])[C@@H](O[C@H]7O[C@H](CO)[C@@H](O[C@H]8O[C@H](C(=O)[O-])[C@@H](O[C@H]9O[C@H](CO)[C@@H](O[C@H]%10O[C@@H](C(=O)[O-])[C@@H](O[*])[C@H](O)[C@H]%10O)[C@H](O)[C@H]9OS(=O)(=O)[O-])[C@H](O)[C@H]8O)[C@H](O)[C@H]7OS(=O)(=O)[O-])[C@H](O)[C@H]6O)[C@H](O)[C@H]5OS(=O)(=O)[O-])[C@H](O)[C@H]4O)[C@H]3O)[C@H]2O)[C@H](O)[C@H]1O)C([*])=O
EC numbers: 2.8.2.-

The same reaction in each source database:
- ModelSEED rxn21949 ([heparan-sulfate]-6-O-sulfotransferase; RXN-11562.c): 3-phosphoadenylylsulfate + Heparan-sulfate-D-GlcNS = Adenosine 3-5-bisphosphate + H+ + Heparan-GlcN-6-N-bisulfate
- ModelSEED rxn21950 ([heparan-sulfate]-6-O-sulfotransferase; RXN-11562.g): 3-phosphoadenylylsulfate + Heparan-sulfate-D-GlcNS = Adenosine 3-5-bisphosphate + H+ + Heparan-GlcN-6-N-bisulfate
